2-Chloro-N-isopropylacetanilide: biotransformation pathway (enviPath, EAWAG-BBD)

2-Chloro-N-isopropylacetanilide (Propachlor) is an acetamide herbicide widely used to protect corn, onion, cabbage, rose bushes, and ornamental plants. This chemical dissipates primarily by biodegradation in the soil ([http://www.ncbi.nlm.nih.gov/pubmed/9925619|Martin et al., 1999]), or in water ([http://www.ncbi.nlm.nih.gov/pubmed/2604396|Steen and Colette, 1989]). Two of the pathways share the same first step ([http://www.ncbi.nlm.nih.gov/pubmed/9925619|Martin et al., 1999]), and are intiated by Pseudomonas sp. PEM1, Acinetobacter sp. BEM2, and Pseudomonas sp. GH1 ([http://www.ncbi.nlm.nih.gov/pubmed/10698790|Martin et al., 2000]). The other pathway is begun by Moraxella sp. DAK3 and continued by Xanthobacter sp. MAB2, ATCC 49876 ([http://www.ncbi.nlm.nih.gov/pubmed/1768085|Villarreal et al. 1991]).

Transformation steps:
1. 2-Chloro-N-isopropylacetanilide (CC(C)N(C1=CC=CC=C1)C(=O)CCl) => 2-Chloro-N-isopropylacetamide (CC(C)NC(=O)CCl); rule bt0065-4171 SMIRKS [H][c:2](:[c:7]):[c:1](:[c:6])-[#7;!$(NC(N)=O)!$(N(C=O)c1ccccc1C):5](-[#1,#6:9])-[#1,#6:10]>>[#8]-[c:1](:[c:6]):[c:2](-[#8]):[c:7].[#1,#6:10]-[#7:5]-[#1,#6:9]
2. 2-Chloro-N-isopropylacetanilide (CC(C)N(C1=CC=CC=C1)C(=O)CCl) => N-Isopropylacetanilide (CC(C)N(C(=O)C)C1=CC=CC=C1); rule bt0029-3674 SMIRKS [#6:1]-[#17,#35,#53]>>[#6:1][H]
3. Isopropylamine (CC(C)N) => Methane (C)
4. 2-Chloro-N-isopropylacetamide (CC(C)NC(=O)CCl) => Carbon Dioxide (C(=O)=O)
5. N-Isopropylacetanilide (CC(C)N(C(=O)C)C1=CC=CC=C1) => Acetanilide (CC(=O)NC1=CC=CC=C1); rule bt0243-4301 SMIRKS [#6,#7:6][#6:7](=[O:8])[#7;!$(N(CC)C(=O)C(O)C(C)(C)COP(O)(=O)OP(O)(=O)OCC1OC(C(O)C1OP(O)(O)=O)n1cnc2c(N)ncnc12)!$(NC(CCC(=O)NC(CS)C(=O)NCC([O-])=O)C([O-])=O):1]!@-[#6;A:2][H:3]>>[#6,#7:6][#6:7](=[O:8])[#7:1][H:3].[#6;A:2]=O
6. N-Isopropylacetanilide (CC(C)N(C(=O)C)C1=CC=CC=C1) => N-Isopropylaniline (CC(C)NC1=CC=CC=C1); rule bt0430-4011 SMIRKS [#6:5]-[#7:1](-[#6:7])-[#6:3](-[#1,#6:6])=[O:4]>>[#8-]-[#6:3](-[#1,#6:6])=[O:4].[#6:5]-[#7:1]-[#6:7]
7. Acetanilide (CC(=O)NC1=CC=CC=C1) => Catechol (C1=CC(=C(C=C1)O)O); rule bt0065-4171 SMIRKS [H][c:2](:[c:7]):[c:1](:[c:6])-[#7;!$(NC(N)=O)!$(N(C=O)c1ccccc1C):5](-[#1,#6:9])-[#1,#6:10]>>[#8]-[c:1](:[c:6]):[c:2](-[#8]):[c:7].[#1,#6:10]-[#7:5]-[#1,#6:9]
8. N-Isopropylaniline (CC(C)NC1=CC=CC=C1) => Catechol (C1=CC(=C(C=C1)O)O); rule bt0065-4171 SMIRKS [H][c:2](:[c:7]):[c:1](:[c:6])-[#7;!$(NC(N)=O)!$(N(C=O)c1ccccc1C):5](-[#1,#6:9])-[#1,#6:10]>>[#8]-[c:1](:[c:6]):[c:2](-[#8]):[c:7].[#1,#6:10]-[#7:5]-[#1,#6:9]